# sigA regulon (part 3 of 3)

Organism: Bacillus subtilis 168
Source: SubtiWiki

RNA polymerase major sigma factor SigA

- lutP (BSU_34190), lactate permease: sigma factor
Operon sigH-rpmGB-secE
  - sigH (BSU_00980), RNA polymerase sigma factor SigH: sigma factor
  - rpmGB (BSU_00990), ribosomal protein L33b: sigma factor
  - secE (BSU_01000), preprotein translocase subunit: sigma factor
- dtpT (BSU_03670), peptide transporter: sigma factor
- mrgA (BSU_32990), mini-ferritin, DNA-binding stress protein: sigma factor
Operon yaaA-recF-remB-gyrB-gyrA
  - yaaA (BSU_00030), ribosome assembly factor: sigma factor
  - recF (BSU_00040), promoter of RecA DNA repair center assembly: sigma factor
  - remB (BSU_00050), regulator of the extracellular matrix: sigma factor
  - gyrB (BSU_00060), DNA gyrase (subunit B): sigma factor
  - gyrA (BSU_00070), DNA gyrase (subunit A): sigma factor
Operon ftsA-ftsZ
  - ftsA (BSU_15280), cell division protein, member of the divisome: sigma factor
  - ftsZ (BSU_15290), cell-division initiation protein (septum formation), member of the divisome: sigma factor
- ptsA (BSU_22230), PTS EIIA component: sigma factor
Operon comK-yhjA
  - yhjA (BSU_10440), unknown: sigma factor
Operon metI-metC
  - metI (BSU_11870), O-succinylhomoserine lyase (L-cysteine, H2S, methanethiol, elimination): sigma factor
  - metC (BSU_11880), cystathionine beta-lyase: sigma factor
- sda (BSU_25690), developmental checkpoint protein: sigma factor
- yhzC (BSU_10410), unknown: sigma factor
Operon glsA-glnT
  - glsA (BSU_02430), glutaminase: sigma factor
  - glnT (BSU_02420), glutamine transporter (proton symport): sigma factor
Operon rpoB-rpoC
  - rpoB (BSU_01070), RNA polymerase beta subunit: sigma factor
  - rpoC (BSU_01080), RNA polymerase beta' subunit: sigma factor
Operon nfrA-ywcH
  - nfrA (BSU_38110), FMN-containing NADPH-linked nitro/flavin reductase: sigma factor
  - ywcH (BSU_38100), unknown: sigma factor
Operon melR-melE-melD-melC-melA
  - melR (BSU_30260), transcriptional regulator (LacI family): sigma factor
  - melE (BSU_30270), ABC transporter (binding protein): sigma factor
  - melD (BSU_30280), ABC transporter (permease): sigma factor
  - melC (BSU_30290), sugar ABC transporter: sigma factor
  - melA (BSU_30300), alpha-galactosidase: sigma factor
Operon yyaF-rpsF-ssbA-rpsR
  - yyaF (BSU_40920), GTP-binding protein/ GTPase: sigma factor
  - rpsF (BSU_40910), ribosomal protein bS6: sigma factor
  - ssbA (BSU_40900), single-strand DNA-binding protein: sigma factor
  - rpsR (BSU_40890), ribosomal protein S18 (bS18): sigma factor
Operon acsA-ytzK-tyrS
  - tyrS (BSU_29670), tyrosyl-tRNA synthetase (major): sigma factor
Operon cysH-cysP-sat-cysC-ylnD-sirB-ylnF
  - cysH (BSU_15570), phosphoadenosine phosphosulfate sulfotransferase: sigma factor
  - cysP (BSU_15580), sulfate transport in via proton symport: sigma factor
  - sat (BSU_15590), sulfate adenylyltransferase: sigma factor
  - cysC (BSU_15600), adenylyl-sulfate kinase: sigma factor
  - ylnD (BSU_15610), probable uroporphyrin-III C-methyltransferase: sigma factor
  - sirB (BSU_15620), sirohydrochlorin ferrochelatase: sigma factor
  - ylnF (BSU_15630), probably precorrin-2 dehydrogenase: sigma factor
Operon groES-groEL
  - groES (BSU_06020), chaperonin: sigma factor
  - groEL (BSU_06030), chaperonin, co-repressor for HrcA: sigma factor
- thrS (BSU_28950), threonyl-tRNA synthetase (major): sigma factor
Operon ytrG-ytrA-ytrB-ytrC-ytrD-ytrE-ytrF
  - ytrG (BSU_30466), unknown: sigma factor
  - ytrA (BSU_30460), transcriptional repressor (GntR family): sigma factor
  - ytrB (BSU_30450), ABC transporter (ATP-binding protein): sigma factor
  - ytrC (BSU_30440), ABC transporter (hydrophobic protein, probably channel protein): sigma factor
  - ytrD (BSU_30430), ABC transporter (hydrophobic protein, probably channel protein): sigma factor
  - ytrE (BSU_30420), ABC transporter (ATP-binding protein): sigma factor
  - ytrF (BSU_30410), ABC transporter (membrane protein): sigma factor
Operon proH-proJ
  - proH (BSU_18480), pyrroline-5-carboxylate reductase: sigma factor
  - proJ (BSU_18470), glutamate 5-kinase: sigma factor
Operon rpoY-rnjA
  - rpoY (BSU_14540), epsilon subunit of RNA polymerase: sigma factor
  - rnjA (BSU_14530), RNase J1: sigma factor
Operon menF-menD-ytxM-menB-menE-menC
  - menF (BSU_30830), menaquinone-specific isochorismate synthase: sigma factor
  - menD (BSU_30820), 2-succinyl-6-hydroxy-2,4-cyclohexadiene-1-carboxylate synthase / 2-oxoglutarate decarboxylase: sigma factor
  - ytxM (BSU_30810), unknown: sigma factor
- abnA (BSU_28810), endo-1,5-alpha-L-arabinosidase: sigma factor
Operon liaG-liaF-liaS-liaR
  - liaG (BSU_33110), unknown: sigma factor
  - liaF (BSU_33100), negative effector of LiaS: sigma factor
  - liaS (BSU_33090), two-component sensor kinase: sigma factor
  - liaR (BSU_33080), two-component response regulator: sigma factor
Operon alsS-alsD
  - alsS (BSU_36010), acetolactate synthase: sigma factor
  - alsD (BSU_36000), acetolactate decarboxylase: sigma factor
Operon phoD-tatAD-tatCD
  - phoD (BSU_02620), phosphodiesterase/alkaline phosphatase: sigma factor
  - tatAD (BSU_02630), component of the twin-arginine translocation pathway: sigma factor
  - tatCD (BSU_02640), component of the twin-arginine translocation pathway: sigma factor
Operon rapA-phrA
  - rapA (BSU_12430), response regulator aspartate phosphatase: sigma factor
  - phrA (BSU_12440), phosphatase (RapA) inhibitor: sigma factor
Operon rapG-phrG
  - rapG (BSU_40300), response regulator aspartate phosphatase: sigma factor
  - phrG (BSU_40310), phosphatase (RapG) regulator: sigma factor
Operon glpF-glpK
  - glpF (BSU_09280), glycerol facilitator: sigma factor
  - glpK (BSU_09290), glycerol kinase: sigma factor
Operon sacX-sacY
  - sacX (BSU_38410), sucrose-specific PTS permease, EIIBC component: sigma factor
  - sacY (BSU_38420), transcriptional antiterminator: sigma factor
- trxA (BSU_28500), thioredoxin: sigma factor
- yabE (BSU_00400), unknown: sigma factor
- mta (BSU_36600), transcriptional activator (MerR family): sigma factor
- nagP (BSU_07700), N-acetylglucosamine-specific PTS, EIICB: sigma factor
Operon glcR-phoC
  - glcR (BSU_36300), transcriptional repressor (DeoR family): sigma factor
  - phoC (BSU_36290), sugar phosphate phosphatase: sigma factor
Operon nasB-nasC-nasD-nasE-nasF
  - nasB (BSU_03320), nitrate reductase (electron transfer subunit): sigma factor
  - nasC (BSU_03310), nitrate reductase (catalytic subunit): sigma factor
  - nasD (BSU_03300), assimilatory nitrite reductase (subunit): sigma factor
  - nasE (BSU_03290), assimilatory nitrite reductase (subunit): sigma factor
  - nasF (BSU_03280), uroporphyrinogen methyltransferase: sigma factor
Operon sprA-ypqP
  - sprA (BSU_21660), SP-beta prophage site-specific recombination factor A: sigma factor
  - ypqP (BSU_21670), UDP-NAcGlcA inverting 4,6-dehydratase (C-terminal part): sigma factor
Operon phoB-ydhF
  - phoB (BSU_05740), alkaline phosphatase III, heptaprenylglyceryl phosphate processing phosphatase: sigma factor
  - ydhF (BSU_05730), unknown: sigma factor
Operon kduI-kduD
  - kduI (BSU_22130), 5-keto-4-deoxyuronate isomerase: sigma factor
  - kduD (BSU_22140), 2-dehydro-3-deoxy-D-gluconate 5-dehydrogenase: sigma factor
- dctP (BSU_04470), C4-dicarboxylate transport protein: sigma factor
Operon thrZ-ywhA
  - thrZ (BSU_37560), threonyl-tRNA synthetase (minor): sigma factor
  - ywhA (BSU_37550), unknown: sigma factor
- perR (BSU_08730), transcriptional repressor (Fur family): sigma factor
- nadE (BSU_03130), NH3-dependent NAD+ synthetase: sigma factor
Operon gltX-cysE-cysS-mrnC-yacO-rae1
  - gltX (BSU_00920), glutamyl-tRNA synthetase: sigma factor
  - cysE (BSU_00930), serine O-acetyltransferase: sigma factor
  - cysS (BSU_00940), cysteine-tRNA synthetase: sigma factor
  - mrnC (BSU_00950), RNase Mini-III: sigma factor
  - yacO (BSU_00960), putative 23S rRNA methyltransferase: sigma factor
  - rae1, A site endoribonuclease: sigma factor
- SR4 (new_2273724_2273988_c), antitoxin RNA: sigma factor
Operon adaA-adaB
  - adaA (BSU_01810), trigger enzyme: sigma factor
  - adaB (BSU_01820), O6-methylguanine-DNA methyltransferase: sigma factor
- csbA (BSU_35180), unknown: sigma factor
Operon epeX-epeE-epeP-epeA-epeB
  - epeX (BSU_40180), secreted antimicrobial peptide: sigma factor
  - epeE (BSU_40170), radical SAM epimerase: sigma factor
  - epeP (BSU_40160), membrane protease: sigma factor
  - epeA (BSU_40150), ABC transporter, ATP-binding protein: sigma factor
  - epeB (BSU_40140), ABC transporter, permease: sigma factor
Operon sigI-rsgI
  - sigI (BSU_13450), RNA polymerase sigma factor SigI: sigma factor
  - rsgI (BSU_13460), anti-sigma factor: sigma factor
- htrA (BSU_12900), serine protease Do: sigma factor
- abf2 (BSU_28510), alpha-L-arabinofuranosidase: sigma factor
- pfeT (BSU_13850), Fe2+ efflux pump: sigma factor
Operon iolA-iolB-iolC-iolD-iolE-iolF-iolG-iolH-iolI-iolJ
  - iolA (BSU_39760), methylmalonate-semialdehyde dehydrogenase (acylating): sigma factor
  - iolB (BSU_39750), formation of 2-deoxy-5-keto-gluconic acid (4th reaction): sigma factor
  - iolC (BSU_39740), formation of 2-deoxy-5-keto-gluconic acid-6-phosphate (5th reaction): sigma factor
  - iolD (BSU_39730), 3D-(3,5/4)-trihydroxycyclohexane-1,2-dione hydrolase: sigma factor
  - iolE (BSU_39720), 2-keto-myo-inositol dehydratase, dehydration of 2-keto-myo-inositol (2nd reaction): sigma factor
  - iolF (BSU_39710), D-chiro-inositol transport protein: sigma factor
  - iolG (BSU_39700), inositol 2-dehydrogenase: sigma factor
  - iolH (BSU_39690), unknown: sigma factor
  - iolI (BSU_39680), inosose isomerase, converts 2KMI to 1-keto-D-chiro-inositol: sigma factor
  - iolJ (BSU_39670), 2-deoxy-5-keto-gluconic acid-6-phosphate aldolase, formation of dihydroxyacetone phosphate and malonic semialdehyde (6th reaction): sigma factor
Operon copZ-copA
  - copZ (BSU_33510), copper transport protein, metallochaperone: sigma factor
  - copA (BSU_33500), copper transporting ATPase: sigma factor
Operon mutY-fabL-sspE
  - mutY (BSU_08630), A/G-specific adenine glycosylase: sigma factor
- ctaA (BSU_14870), heme A synthase: sigma factor
- ycnL (BSU_03970), unknown: sigma factor
Operon acuA-acuB-acuC
  - acuA (BSU_29690), Gcn5-related N-acetyltransferase: sigma factor
  - acuB (BSU_29700), unknown: sigma factor
  - acuC (BSU_29710), AcsA deacetylase: sigma factor
Operon pucF-pucG
  - pucF (BSU_32530), allantoate amidohydrolase: sigma factor
  - pucG (BSU_32520), (S)-ureidoglycine-glyoxylate aminotransferase: sigma factor
- aprX (BSU_17260), intracellular alkaline serine protease: sigma factor
- pdeH (BSU_31740), c-di-GMP degrading phosphodiesterase: sigma factor
- wprA (BSU_10770), secreted quality control protease: sigma factor
Operon cdd-era-yqzL-recO
  - cdd (BSU_25300), cytidine deaminase: sigma factor
  - era (BSU_25290), GTP-binding protein: sigma factor
  - yqzL (BSU_25289), unknown: sigma factor
  - recO (BSU_25280), mediator of RecA binding to ssDNA: sigma factor
Operon arsR-yqcK-arsB-arsC
  - arsR (BSU_25810), transcription repressor (ArsR family): sigma factor
  - yqcK (BSU_25800), unknown: sigma factor
  - arsB (BSU_25790), arsenite exporter: sigma factor
  - arsC (BSU_25780), arsenate reductase: sigma factor
- comC (BSU_28070), processing protease: sigma factor
- proI (BSU_23800), pyrroline-5-carboxylate reductase: sigma factor
- amhX (BSU_03010), amidohydrolase: sigma factor
Operon hprK-lgt-yvoD-yvoE-yvoF
  - hprK (BSU_35000), HPr kinase/ phosphorylase: sigma factor
  - lgt (BSU_34990), prolipoprotein diacylglyceryl transferase: sigma factor
  - yvoD (BSU_34980), unknown: sigma factor
  - yvoE (BSU_34970), unknown: sigma factor
  - yvoF (BSU_34960), heptaprenylglycerol processing acetyltransferase: sigma factor
Operon ganS-ganP-ganQ-ganA-ganB
  - ganS (BSU_34160), galactotriose ABC transporter, binding protein: sigma factor
  - ganP (BSU_34150), galactotriose ABC transporter (permease): sigma factor
  - ganQ (BSU_34140), galactotriose ABC transporter (permease): sigma factor
  - ganA (BSU_34130), beta-galactosidase: sigma factor
  - ganB (BSU_34120), endo-1,4-beta-galactosidase: sigma factor
Operon dhbA-dhbC-dhbE-dhbB-dhbF-ybdZ
  - dhbA (BSU_32000), 2,3-dihydro-2,3-dihydroxybenzoate dehydrogenase: sigma factor
  - dhbC (BSU_31990), isochorismate synthase: sigma factor
  - dhbE (BSU_31980), 2,3-dihydroxybenzoate-AMP ligase (enterobactin synthetase component E): sigma factor
  - dhbB (BSU_31970), isochorismatase: sigma factor
  - dhbF (BSU_31960), unknown: sigma factor
  - ybdZ (BSU_31959), unknown: sigma factor
Operon xynP-xynB
  - xynP (BSU_17570), beta-xyloside permease: sigma factor
  - xynB (BSU_17580), xylan beta-1,4-xylosidase: sigma factor
- clpE (BSU_13700), AAA unfoldase, ATPase subunit of the ClpE-ClpP protease: sigma factor
Operon yukE-yukD-essB-yukB-yueB-yueC-yueD
  - yukE (BSU_31910), LXG domain toxin delivery factor: sigma factor
  - yukD (BSU_31900), ubiquitin-like protein, part of the type VII protein secretion system, putative bacteriocin: sigma factor
  - essB (BSU_31890), membrane pseudokinase-like protein, part of the type VII protein secretion system: sigma factor
  - yukB (BSU_31875), membrane FtsK/SpoIIIE-like ATPase, central channel component of the type VII protein secretion system: sigma factor
  - yueB (BSU_31860), part of the type VII protein secretion system, receptor for phage SPPI: sigma factor
  - yueC (BSU_31850), part of the type VII protein secretion system: sigma factor
  - yueD (BSU_31840), unknown: sigma factor
Operon cysI-cysJ
  - cysI (BSU_33430), sulfite reductase (NADPH2): sigma factor
  - cysJ (BSU_33440), sulfite reductase (NADPH2): sigma factor
Operon xylA-xylB
  - xylA (BSU_17600), xylose isomerase: sigma factor
  - xylB (BSU_17610), xylulokinase: sigma factor
- pmi (BSU_35790), mannose-6-phosphate isomerase: sigma factor
- citR (BSU_09430), transcriptional repressor (LysR family): sigma factor
- mtnU (BSU_13570), omega-amidase: sigma factor
Operon bmrA-yvcD
  - bmrA (BSU_34820), multidrug ABC transporter (ATP-binding protein): sigma factor
  - yvcD (BSU_34810), unknown: sigma factor
- clpX (BSU_28220), AAA unfoldase, ATP-dependent Clp protease, ATP-binding subunit: sigma factor
- rocR (BSU_40350), transcriptional activator: sigma factor
- mhqA (BSU_12870), hydroquinone-specific dioxygenase: sigma factor
Operon ggaA-ggaB
  - ggaA (BSU_35690), unknown: sigma factor
  - ggaB (BSU_35680), unknown: sigma factor
Operon lrpC-topB
  - lrpC (BSU_04250), DNA-binding and -bending protein: sigma factor
  - topB (BSU_04260), DNA topoisomerase III: sigma factor
Operon xpt-pbuX
  - xpt (BSU_22070), xanthine phosphoribosyltransferase: sigma factor
  - pbuX (BSU_22060), xanthine permease: sigma factor
Operon ydcG-pamR
  - ydcG (BSU_04760), unknown: sigma factor
  - pamR (BSU_04770), MarR/DUF24 family transcription factor: sigma factor
Operon argC-argJ-argB-argD-carA-carB-argF
  - argC (BSU_11190), N-acetyl-g-glutamyl-phosphate reductase: sigma factor
  - argJ (BSU_11200), N-acetylglutamate synthase: sigma factor
  - argB (BSU_11210), N-acetylglutamate 5-phosphotransferase (a.k.a. acetylglutamate kinase): sigma factor
  - argD (BSU_11220), acetylornithine transaminase: sigma factor
  - carA (BSU_11230), carbamoyl-P transferase (arginine) (subunit A): sigma factor
  - carB (BSU_11240), carbamoyl-P transferase (arginine) (subunit B): sigma factor
  - argF (BSU_11250), ornithine carbamoyltransferase: sigma factor
- hemZ (BSU_09840), coproporphyrinogen III oxidase: sigma factor
Operon znuA-znuC-znuB
  - znuA (BSU_02850), ABC transporter for zinc (binding protein): sigma factor
  - znuC (BSU_02860), ABC transporter for zinc (ATP-binding protein): sigma factor
  - znuB (BSU_02870), ABC transporter for zinc (permease): sigma factor
Operon epsA-epsB-epsC-epsD-epsE-epsF-epsG-epsH-epsI-epsJ-epsK-epsL-epsM-epsN-epsO
  - epsA (BSU_34370), unknown: sigma factor
  - epsB (BSU_34360), protein tyrosine kinase: sigma factor
  - epsC (BSU_34350), UDP-N-acetylglucosamine 4,6-dehydratase: sigma factor
  - epsD (BSU_34340), UDP-GlcNAc-dependent N-acetyl glucosamine transferase: sigma factor
  - epsE (BSU_34330), glycosyltransferase, inhibitor of motility: sigma factor
  - epsF (BSU_34320), unknown: sigma factor
  - epsG (BSU_34310), unknown: sigma factor
  - epsH (BSU_34300), undecaprenyl (UnDP) priming UDP-N-acetyl-glucosamine transferase: sigma factor
  - epsI (BSU_34290), glycosyltransferase: sigma factor
  - epsJ (BSU_34280), UDP-N-acetyl-glucosamine transferase: sigma factor
  - epsK (BSU_34265), poly-N-acetylglucosamine exporter: sigma factor
  - epsL (BSU_34250), phosphoglycosyl transferase: sigma factor
  - epsM (BSU_34240), UDP-2,4,6-trideoxy-2-acetamido-4-amino glucose acetyltransferase: sigma factor
  - epsN (BSU_34230), UDP-2,6-dideoxy 2-acetamido 4-keto glucose aminotransferase: sigma factor
  - epsO (BSU_34220), unknown: sigma factor
Operon cdaA-cdaR-glmM-glmS
  - cdaA (BSU_01750), diadenylate cyclase: sigma factor
  - cdaR (BSU_01760), effector protein controlling CdaA diadenylate cyclase activity: sigma factor
  - glmM (BSU_01770), phosphoglucosamine mutase, required for cell wall synthesis: sigma factor
  - glmS (BSU_01780), glutamine-fructose-6-phosphate transaminase: sigma factor
- amyE (BSU_03040), alpha-amylase: sigma factor
Operon yqiH-yqiI-yqiK
  - yqiH (BSU_24200), extracellular lipoprotein: sigma factor
  - yqiI (BSU_24190), peptidoglycan hydrolase: sigma factor
  - yqiK (BSU_24180), cytoplasmic glycerophosphodiester phosphodiesterase: sigma factor
Operon swrA-swrAA/2
  - swrA (BSU_35230), swarming motility protein: sigma factor
Operon cymR-yrvO-trmU
  - cymR (BSU_27520), transcription repressor: sigma factor
  - yrvO (BSU_27510), cysteine desulfurase: sigma factor
  - trmU (BSU_27500), tRNA (5-methylaminomethyl-2-thiouridylate) methyltransferase: sigma factor
Operon ytpP-ytpQ-ytpR
  - ytpP (BSU_29840), protein deCoAlase: sigma factor
  - ytpQ (BSU_29830), putative alternative coproporphyrinogen III oxidase: sigma factor
  - ytpR (BSU_29820), unknown: sigma factor
Operon pucA-pucB-pucC-pucD-pucE
  - pucA (BSU_32510), xanthine dehydrogenase: sigma factor
  - pucB (BSU_32500), xanthine dehydrogenase: sigma factor
  - pucC (BSU_32490), xanthine dehydrogenase: sigma factor
  - pucD (BSU_32480), xanthine dehydrogenase: sigma factor
  - pucE (BSU_32470), xanthine dehydrogenase: sigma factor
Operon lcfA-fadR-fadB-etfB-etfA
  - lcfA (BSU_28560), long chain acyl-CoA synthetase: sigma factor
  - fadR (BSU_28550), transcriptional repressor: sigma factor
  - fadB (BSU_28540), 3-hydroxyacyl-CoA dehydratase: sigma factor
  - etfB (BSU_28530), electron transfer flavoprotein (beta subunit): sigma factor
  - etfA (BSU_28520), electron transfer flavoprotein (alpha subunit): sigma factor
Operon licB-licC-licA-licH
  - licB (BSU_38590), lichenan-specific PTS, EIIB component: sigma factor
  - licC (BSU_38580), lichenan-specific lichenan-specific PTS, EIIC component: sigma factor
  - licA (BSU_38570), lichenan-specific PTS, EIIA component: sigma factor
  - licH (BSU_38560), 6-phospho-beta-glucosidase: sigma factor
- guaA (BSU_06360), GMP synthetase (glutamine-hydrolysing): sigma factor
Operon licT-bglS
  - licT (BSU_39080), transcriptional antiterminator (BglG family): sigma factor
- vmlR (BSU_05610), ABCF ATPase: sigma factor
Operon skfA-skfB-skfC-skfE-skfF-skfG-skfH
  - skfA (BSU_01910), spore killing factor: sigma factor
  - skfB (BSU_01920), AdoMet radical sactisynthase: sigma factor
  - skfC (BSU_01935), unknown: sigma factor
  - skfE (BSU_01950), ABC transporter (ATP-binding protein): sigma factor
  - skfF (BSU_01960), ABC transporter (permease): sigma factor
  - skfG (BSU_01970), unknown: sigma factor
  - skfH (BSU_01980), unknown: sigma factor
Operon gamR-ybgB
  - gamR (BSU_02370), transcriptional regulator (GntR family): sigma factor
Operon addB-addA-sbcD-sbcC-hlpB
  - addB (BSU_10620), ATP-dependent deoxyribonuclease (subunit B)): sigma factor
  - addA (BSU_10630), ATP-dependent deoxyribonuclease (subunit A)): sigma factor
  - sbcD (BSU_10640), exonuclease SbcD homolog: sigma factor
  - sbcC (BSU_10650), DNA exonuclease: sigma factor
  - hlpB (BSU_10660), HNH nuclease-like protein: sigma factor
- des (BSU_19180), phospholipid desaturase: sigma factor
Operon ykuN-ykuO-ykuP
  - ykuN (BSU_14150), flavodoxin: sigma factor
  - ykuO (BSU_14160), unknown: sigma factor
  - ykuP (BSU_14170), flavodoxin: sigma factor
- sipS (BSU_23310), signal peptidase I: sigma factor
- licR (BSU_38600), transcriptional activator, PRD-type: sigma factor
Operon narK-fnr
  - narK (BSU_37320), nitrite extrusion protein: sigma factor
Operon comQ-comX-comP-comA-yuxO
  - comQ (BSU_31710), prenyltransferase: sigma factor
  - comX (BSU_31700), competence pheromone precursor: sigma factor
  - comP (BSU_31690), two-component sensor kinase: sigma factor
  - comA (BSU_31680), two-component system response regulator: sigma factor
  - yuxO (BSU_31670), unknown: sigma factor
- lutR (BSU_34180), transcriptional repressor, (GntR family): sigma factor
Operon rnc-smc-ftsY
  - rnc (BSU_15930), endoribonuclease III: sigma factor
  - smc (BSU_15940), chromosome condensation and segregation SMC protein: sigma factor
Operon tuaA/2-tuaA/1-tuaB-tuaC-tuaD-tuaE-tuaF-tuaG-tuaH
  - tuaA/2 (BSU_35610), lipid carrier sugar transferase: sigma factor
  - tuaA/1 (BSU_35609), lipid carrier sugar transferase: sigma factor
  - tuaB (BSU_35600), unknown: sigma factor
  - tuaC (BSU_35590), sugar transferase: sigma factor
  - tuaD (BSU_35580), UDP glucose 6-dehydrogenase: sigma factor
  - tuaE (BSU_35570), unknown: sigma factor
  - tuaF (BSU_35560), unknown: sigma factor
  - tuaG (BSU_35550), sugar transferase: sigma factor
  - tuaH (BSU_35540), sugar transferase: sigma factor
- lytE (BSU_09420), cell wall hydrolase (major autolysin),endopeptidase-type autolysin: sigma factor
Operon yqxD-dnaG-sigA
  - yqxD (BSU_25230), unknown: sigma factor
  - dnaG (BSU_25210), DNA primase: sigma factor
- xynA (BSU_18840), endo-1,4-beta-xylanase: sigma factor
Operon panE-bshC
  - ylbQ (BSU_15110), ketopantoate reductase: sigma factor
  - bshC (BSU_15120), cysteine-adding enzyme: sigma factor
Operon cstA-ysfE
  - cstA (BSU_28710), putative pyruvate transporter, carbon starvation-induced protein: sigma factor
  - ysfE (BSU_28700), unknown: sigma factor
Operon citA-yhdF
  - citA (BSU_09440), minor citrate synthase: sigma factor
  - yhdF (BSU_09450), unknown: sigma factor
Operon purE-purK-purB-purC-purS-purQ-purL-purF-purM-purN-purH-purD
  - purE (BSU_06420), phosphoribosylaminoimidazole carboxylase (ATP-dependent): sigma factor
  - purK (BSU_06430), phosphoribosylaminoimidazole carboxylase (ATP-dependent): sigma factor
  - purB (BSU_06440), adenylsuccinate lyase: sigma factor
  - purC (BSU_06450), phosphoribosylaminoimidazole succinocarboxamide synthase: sigma factor
  - purS (BSU_06460), phosphoribosylformylglycinamidine synthase: sigma factor
  - purQ (BSU_06470), phosphoribosylformylglycinamidine synthase: sigma factor
  - purL (BSU_06480), phosphoribosylformylglycinamidine synthase: sigma factor
  - purF (BSU_06490), glutamine phosphoribosyldiphosphate amidotransferase: sigma factor
  - purM (BSU_06500), phosphoribosylaminoimidazole synthetase: sigma factor
  - purN (BSU_06510), phosphoribosylglycinamide formyltransferase: sigma factor
  - purH (BSU_06520), phosphoribosylaminoimidazole carboxamide formyltransferaseand inosine-monophosphate cyclohydrolase: sigma factor
  - purD (BSU_06530), phosphoribosylglycinamide synthetase: sigma factor
Operon maf-radC-mreB-mreC-mreD-minC-minD
  - maf (BSU_28050), nucleotide pyrophosphatase: sigma factor
  - radC (BSU_28040), probable DNA repair protein: sigma factor
Operon yflG-yflH-yflI
  - yflG (BSU_07690), methionine aminopeptidase: sigma factor
  - yflH (BSU_07680), unknown: sigma factor
  - yflI (BSU_07670), unknown: sigma factor
Operon ptsG-ptsH-ptsI
  - ptsG (BSU_13890), glucose permease, trigger enzyme: sigma factor
Operon mhqE-mhqD
  - mhqE (BSU_19570), dioxygenase/glyoxalase: sigma factor
  - mhqD (BSU_19560), unknown: sigma factor
Operon spo0B-obg-thrR-pheA
  - spo0B (BSU_27930), sporulation initiation phosphotransferase: sigma factor
  - obg (BSU_27920), GTP-binding protein: sigma factor
  - thrR (BSU_27910), transcription repressor  of threonine biosynthetic genes: sigma factor
  - pheA (BSU_27900), prephenate dehydratase: sigma factor
Operon citZ-icd-mdh
  - citZ (BSU_29140), citrate synthase II: sigma factor
Operon citM-yflN
  - citM (BSU_07610), Mg2+-citrate transporter: sigma factor
  - yflN (BSU_07620), unknown: sigma factor
Operon sigX-rsiX
  - sigX (BSU_23100), RNA polymerase ECF-type sigma factor SigX: sigma factor
  - rsiX (BSU_23090), anti-SigX: sigma factor
- mneP (BSU_05470), manganese (II) efflux pump: sigma factor
Operon drm-pupG
  - drm (BSU_23500), phosphopentomutase: sigma factor
  - pupG (BSU_23490), purine nucleoside phosphorylase: sigma factor
Operon mtlA-mtlF-mtlD
  - mtlA (BSU_03981), mannitol-specific PTS, EIICB: sigma factor
  - mtlF (BSU_03982), mannitol-specific PTS, EIIA: sigma factor
  - mtlD (BSU_03990), mannitol-1-phosphate 5-dehydrogenase: sigma factor
Operon gltA-gltB
  - gltA (BSU_18450), glutamate synthase (large subunit): sigma factor
  - gltB (BSU_18440), glutamate synthase (small subunit): sigma factor
- hypO (BSU_07830), NADPH-flavin nitroreductase: sigma factor
- degQ (BSU_31720), pleiotropic regulator: sigma factor
Operon lmrA-lmrB
  - lmrA (BSU_02680), transcriptional regulator: sigma factor
  - lmrB (BSU_02670), lincomycin-resistance protein: sigma factor
Operon rho-rpmE
  - rho (BSU_37080), transcriptional termination protein: sigma factor
  - rpmE (BSU_37070), ribosomal protein L31 (bL31): sigma factor
Operon iolR-iolS
  - iolR (BSU_39770), transcriptional repressor: sigma factor
  - iolS (BSU_39780), unknown: sigma factor
Operon malA-glvR-malP
  - malA (BSU_08180), 6-phospho-alpha-glucosidase: sigma factor
  - glvR (BSU_08190), transcriptional activator: sigma factor
  - malP (BSU_08200), maltose-specific PTS, EIICB: sigma factor
Operon acoR-sspH
  - acoR (BSU_08100), transcriptional activator (for SigL-dependent promoter): sigma factor
  - sspH (BSU_08110), small acid-soluble spore protein (minor): sigma factor
Operon recU-ponA
  - recU (BSU_22310), Holliday junction resolvase: sigma factor
  - ponA (BSU_22320), penicillin-binding protein 1A/1B, member of the divisome: sigma factor
Operon dra-nupC-pdp
  - dra (BSU_39420), deoxyribose-phosphate aldolase: sigma factor
  - nupC (BSU_39410), pyrimidine nucleoside transport protein: sigma factor
  - pdp (BSU_39400), pyrimidine nucleoside phosphorylase: sigma factor
Operon pheS-pheT
  - pheS (BSU_28640), phenylalanyl-tRNA synthetase (alpha subunit): sigma factor
  - pheT (BSU_28630), phenylalanyl-tRNA synthetase (beta subunit): sigma factor
Operon rrnB-16S-rrnB-23S-rrnB-5S
  - rrnB-16S (BSU_rRNA_19), ribosomal RNA-16S: Sigma factor
  - rrnB-23S (BSU_rRNA_20), ribosomal RNA-23S: Sigma factor
  - rrnB-5S (BSU_rRNA_21), ribosomal RNA-5S: Sigma factor
Operon rhiL-rhiF-rhiG-rhiN-rhgR-yesT-yesU-yesV-yesW-yesX-yesY-yesZ
  - rhiL (BSU_06970), rhamnose oligosaccharide ABC transporter: Sigma factor
  - rhiF (BSU_06980), rhamnose oligosaccharide ABC transporter: Sigma factor
  - rhiG (BSU_06990), rhamnose oligosaccharide ABC transporter: Sigma factor
  - rhiN (BSU_07000), galacturonyl hydrolase, catalyses intracellular degradation of disaccharides generated by YesX: Sigma factor
  - rhgR (BSU_07010), transcriptional activator of the rhamnogalacturonan operon: Sigma factor
  - yesT (BSU_07020), rhamnogalacturonan esterase: Sigma factor
  - yesU (BSU_07030), unknown: Sigma factor
  - yesV (BSU_07040), unknown: Sigma factor
  - yesW (BSU_07050), rhamnogalacturonan lyase, generates oligosaccharides: Sigma factor
  - yesX (BSU_07060), rhamnogalacturonan lyase, degrades oligo- to disaccharides: Sigma factor
  - yesY (BSU_07070), unknown: Sigma factor
  - yesZ (BSU_07080), beta-galactosidase: Sigma factor
- yacP (BSU_00970), ribosome-dependent mRNA endonuclease: sigma factor
- yxeK (BSU_39520), putative monooxygenase: sigma factor
- ybzG (BSU_01389), putative ribosome binding protein: sigma factor

Regulator gene: RNA polymerase major sigma-43 factor (sigma-A)
Function: transcription
Locus: BSU_25200
